# IscR regulon

Organism: Colwellia psychrerythraea 34H
Source: RegPrecise 3
Regulator type: Transcription factor
Regulation mode: activator (repressor)
Size: 11 genes in 4 operons
Method: comparative genomics reconstruction; positions are relative to the first gene's start codon

Regulated operons:
Operon ydhD
  Site: AAACTTGAGTAAAATACTCAAGTAT at -216 (score 6.5)
  ydhD (CPS_3475): Probable monothiol glutaredoxin ydhD
Operon iscR-iscS-iscU-iscA-hscB-hscA-fdx
  Sites: ATAGTTGAGTAAAACAGTCAACTAT at -254 (score 6.3); ATACCTGAGTAAATCACTAGGGTAT at -199 (score 6.5)
  iscR (CPS_1131): Iron-sulfur cluster regulator IscR
  iscS (CPS_1132): Cysteine desulfurase (EC 2.8.1.7), IscS subfamily
  iscU (CPS_1133): Iron-sulfur cluster assembly scaffold protein IscU
  iscA (CPS_1134): Iron binding protein IscA for iron-sulfur cluster assembly
  hscB (CPS_1135): Chaperone protein HscB
  hscA (CPS_1136): Chaperone protein HscA
  fdx (CPS_1137): ferredoxin, 2Fe-2S type, ISC system
Operon erpA
  Site: ATACTTGACTAAAATAGTCAAGTTT at -101 (score 6.9)
  erpA (CPS_4622): ErpA, essential respiratory protein A / probable iron binding protein from the HesB_IscA_SufA family
Operon nfuA-CPS_0221
  Site: ATACTTGAGTAAAACAGTCAGGTAT at -94 (score 7.1)
  nfuA (CPS_0220): NfuA Fe-S protein maturation
  CPS_0221: Conserved hypothetical protein

Biological process: Iron-sulfur cluster biogenesis
Effector: Iron-sulfur cluster redox state
Regulator family: Rrf2
Regulator locus tag: CPS_1131
Regulog: IscR - Alteromonadales
